EC 2.3.1.19: phosphate butyryltransferase (BRENDA)
Reaction: Butanoyl-CoA + phosphate = CoA + butanoyl phosphate
Class: Transferases > Acyltransferases > Transferring groups other than aminoacyl groups
Synonyms: butyryltransferase, phosphate, phophotransbutyrylase, phosphotransbutyrylase, PTB
BRENDA pathways: acetate fermentation; butanoate fermentation; ornithine metabolism; propanol degradation; purine metabolism; threonine metabolism
KEGG pathways: Butanoate metabolism; Methane metabolism; Microbial metabolism in diverse environments; Propanoate metabolism; Pyruvate metabolism; Taurine and hypotaurine metabolism
MetaCyc pathways: (S)-lactate fermentation to propanoate, acetate and hydrogen; (S)-propane-1,2-diol degradation; L-lysine fermentation to acetate and butanoate; L-threonine degradation I; acetate and ATP formation from acetyl-CoA I; acetylene degradation (anaerobic); ethanolamine utilization; gallate degradation III (anaerobic); heterolactic fermentation; lactate fermentation to acetate, CO2 and hydrogen (Desulfovibrionales); methanogenesis from acetate; mixed acid fermentation; purine nucleobases degradation II (anaerobic); pyruvate fermentation to acetate II; pyruvate fermentation to acetate IV; pyruvate fermentation to butanoate; sulfoacetaldehyde degradation I; sulfolactate degradation II; superpathway of fermentation (Chlamydomonas reinhardtii)

Protein in Listeria monocytogenes: studied in [Sirobhushanam 2017]
Substrates and products in Listeria monocytogenes: 2-ethylbutanoyl-CoA + phosphate -> 2-ethylbutanoyl phosphate + CoA [Sirobhushanam 2017]; 2-ethylbutanoyl-CoA + phosphate -> CoA + 2-ethylbutanoyl phosphate [Sirobhushanam 2017]; 2-methylbutanoyl-CoA + phosphate -> 2-methylbutanoyl phosphate + CoA [Sirobhushanam 2017]; 2-methylbutanoyl-CoA + phosphate -> CoA + 2-methylbutanoyl phosphate [Sirobhushanam 2017]; acetyl-CoA + phosphate -> CoA + acetyl phosphate [Sirobhushanam 2017]; acetyl-CoA + phosphate -> acetyl Phosphate + CoA [Sirobhushanam 2017]; butanoyl-CoA + phosphate -> butanoyl phosphate + CoA [Sirobhushanam 2017]; butanoyl-CoA + phosphate -> CoA + butanoyl phosphate [Sirobhushanam 2017]; hexanoyl-CoA + phosphate -> CoA + hexanoyl phosphate [Sirobhushanam 2017]; hexanoyl-CoA + phosphate -> hexanoyl phosphate + CoA [Sirobhushanam 2017]; isobutanoyl-CoA + phosphate -> CoA + isobutanoyl phosphate [Sirobhushanam 2017]; isobutanoyl-CoA + phosphate -> isobutanoyl phosphate + CoA [Sirobhushanam 2017]; isovaleryl-CoA + phosphate -> CoA + isovaleryl phosphate [Sirobhushanam 2017]; isovaleryl-CoA + phosphate -> isovaleryl phosphate + CoA [Sirobhushanam 2017]; enzyme exhibits a broad substrate specificity, a strong preference for branched-chain substrates, a lack of activity with acetyl CoA and hexanoyl CoA, and strict chain length preference (C3-C5). Catalysis involves ternary complex formation [Sirobhushanam 2017]; mechanism is consistent with ternary complex formation rather than a ping-pong mechanism. PtB is active with a large number of substrates and prefers substrates with a carbon chain length of C3-C5 and the presence of an alkyl side chain [Sirobhushanam 2017]; pentanoyl-CoA + phosphate -> CoA + pentanoyl phosphate [Sirobhushanam 2017]; pentanoyl-CoA + phosphate -> pentanoyl phosphate + CoA [Sirobhushanam 2017]; propionyl-CoA + phosphate -> CoA + propionyl phosphate [Sirobhushanam 2017]; propionyl-CoA + phosphate -> propionyl phosphate + CoA [Sirobhushanam 2017]
KM in Listeria monocytogenes: 0.0315 mM for hexanoyl-CoA (pH 7.5, 25°C) [Sirobhushanam 2017]; 0.0315 mM for hexanoyl-CoA (pH 7.5, 23°C) [Sirobhushanam 2017]; 0.0438 mM for 2-ethylbutanoyl-CoA (pH 7.5, 25°C) [Sirobhushanam 2017]; 0.0438 mM for 2-ethylbutanoyl-CoA (pH 7.5, 23°C) [Sirobhushanam 2017]; 0.0481 mM for 2-methylbutanoyl-CoA (pH 7.5, 25°C) [Sirobhushanam 2017]; 0.0481 mM for 2-methylbutanoyl-CoA (pH 7.5, 23°C) [Sirobhushanam 2017]; 0.0532 mM for isovaleryl-CoA (pH 7.5, 25°C) [Sirobhushanam 2017]; 0.0532 mM for isovaleryl-CoA (pH 7.5, 23°C) [Sirobhushanam 2017]; 0.0579 mM for isobutanoyl-CoA (pH 7.5, 25°C) [Sirobhushanam 2017]; 0.0579 mM for isobutanoyl-CoA (pH 7.5, 23°C) [Sirobhushanam 2017]; 0.0799 mM for butanoyl-CoA (pH 7.5, 25°C) [Sirobhushanam 2017]; 0.0799 mM for butanoyl-CoA (pH 7.5, 23°C) [Sirobhushanam 2017]; 0.1608 mM for pentanoyl-CoA (pH 7.5, 25°C) [Sirobhushanam 2017]; 0.1608 mM for pentanoyl-CoA (pH 7.5, 23°C) [Sirobhushanam 2017]; 0.1906 mM for propionyl-CoA (pH 7.5, 25°C) [Sirobhushanam 2017]; 0.1906 mM for propionyl-CoA (pH 7.5, 23°C) [Sirobhushanam 2017]; 0.992 mM for acetyl-CoA (pH 7.5, 23°C) [Sirobhushanam 2017]; 0.9921 mM for acetyl-CoA (pH 7.5, 25°C) [Sirobhushanam 2017]
kcat in Listeria monocytogenes: 47 s-1 for hexanoyl-CoA (pH 7.5, 25°C) [Sirobhushanam 2017]; 47 s-1 for hexanoyl-CoA (pH 7.5, 23°C) [Sirobhushanam 2017]; 100.9 s-1 for 2-ethylbutanoyl-CoA (pH 7.5, 25°C) [Sirobhushanam 2017]; 100.9 s-1 for 2-ethylbutanoyl-CoA (pH 7.5, 23°C) [Sirobhushanam 2017]; 302.4 s-1 for acetyl-CoA (pH 7.5, 25°C) [Sirobhushanam 2017]; 302.4 s-1 for acetyl-CoA (pH 7.5, 23°C) [Sirobhushanam 2017]; 518.8 s-1 for propionyl-CoA (pH 7.5, 25°C) [Sirobhushanam 2017]; 518.8 s-1 for propionyl-CoA (pH 7.5, 23°C) [Sirobhushanam 2017]; 673.9 s-1 for butanoyl-CoA (pH 7.5, 25°C) [Sirobhushanam 2017]; 673.9 s-1 for butanoyl-CoA (pH 7.5, 23°C) [Sirobhushanam 2017]; 676.1 s-1 for pentanoyl-CoA (pH 7.5, 25°C) [Sirobhushanam 2017]; 676.1 s-1 for pentanoyl-CoA (pH 7.5, 23°C) [Sirobhushanam 2017]; 849.1 s-1 for 2-methylbutanoyl-CoA (pH 7.5, 25°C) [Sirobhushanam 2017]; 849.1 s-1 for 2-methylbutanoyl-CoA (pH 7.5, 23°C) [Sirobhushanam 2017]; 1043.4 s-1 for isovaleryl-CoA (pH 7.5, 25°C) [Sirobhushanam 2017]; 1043.4 s-1 for isovaleryl-CoA (pH 7.5, 23°C) [Sirobhushanam 2017]; 1263.4 s-1 for isobutanoyl-CoA (pH 7.5, 25°C) [Sirobhushanam 2017]; 1263.4 s-1 for isobutanoyl-CoA (pH 7.5, 23°C) [Sirobhushanam 2017]
kcat/KM in Listeria monocytogenes: 300 mM-1 s-1 for acetyl-CoA (pH 7.5, 25°C) [Sirobhushanam 2017]; 300 mM-1 s-1 for acetyl-CoA (pH 7.5, 23°C) [Sirobhushanam 2017]; 1700 mM-1 s-1 for hexanoyl-CoA (pH 7.5, 25°C) [Sirobhushanam 2017]; 1700 mM-1 s-1 for hexanoyl-CoA (pH 7.5, 23°C) [Sirobhushanam 2017]; 2300 mM-1 s-1 for 2-ethylbutanoyl-CoA (pH 7.5, 25°C) [Sirobhushanam 2017]; 2720 mM-1 s-1 for propionyl-CoA (pH 7.5, 25°C) [Sirobhushanam 2017]; 2720 mM-1 s-1 for propionyl-CoA (pH 7.5, 23°C) [Sirobhushanam 2017]; 4200 mM-1 s-1 for pentanoyl-CoA (pH 7.5, 25°C) [Sirobhushanam 2017]; 4200 mM-1 s-1 for pentanoyl-CoA (pH 7.5, 23°C) [Sirobhushanam 2017]; 8430 mM-1 s-1 for butanoyl-CoA (pH 7.5, 25°C) [Sirobhushanam 2017]; 8430 mM-1 s-1 for butanoyl-CoA (pH 7.5, 23°C) [Sirobhushanam 2017]; 17700 mM-1 s-1 for 2-methylbutanoyl-CoA (pH 7.5, 25°C) [Sirobhushanam 2017]; 17700 mM-1 s-1 for 2-methylbutanoyl-CoA (pH 7.5, 23°C) [Sirobhushanam 2017]; 19600 mM-1 s-1 for isovaleryl-CoA (pH 7.5, 25°C) [Sirobhushanam 2017]; 19600 mM-1 s-1 for isovaleryl-CoA (pH 7.5, 23°C) [Sirobhushanam 2017]; 21400 mM-1 s-1 for isobutanoyl-CoA (pH 7.5, 25°C) [Sirobhushanam 2017]; 21400 mM-1 s-1 for isobutanoyl-CoA (pH 7.5, 23°C) [Sirobhushanam 2017]; 23000 mM-1 s-1 for 2-ethylbutanoyl-CoA (pH 7.5, 23°C) [Sirobhushanam 2017]
Subunits in Listeria monocytogenes: x * 34000, SDS-PAGE [Sirobhushanam 2017]
Stability in Listeria monocytogenes: loss of catalytic activity due to precipitation of purified Ptb is observed at concentrations ranging from 1-6 mg/ml in 50 mM Tris (pH 7.5) and in 25 mM HEPES (pH 7.5) buffers, which is resolved by storage in high NaCl concentrations (1.3-3 M) [Sirobhushanam 2017]
Storage in Listeria monocytogenes: can be stored for two weeks without detectable loss of activity by dilution of eluted protein to below 0.5 mg/ml in HEPES buffer with 1.5 M NaCl [Sirobhushanam 2017]; dilution of eluted protein to below 0.5 mg/ml in HEPES buffer with 1.5 M NaCl, storage for two weeks without detectable loss of activity [Sirobhushanam 2017]
Cloning in Listeria monocytogenes: expression in Escherichia coli [Sirobhushanam 2017]
Names used in Listeria monocytogenes: PTB [Sirobhushanam 2017]

Protein in Clostridium acetobutylicum: strain ATCC 824 [Wiesenborn 1989]; studied in [Cary 1988, Lehmann 2012]; recombinant enzyme; strain ATCC 824 [Walter 1994]; recombinant enzyme [Liu 2000]; NCIMB 8052 [Oultram 1993]; ptb (P58255) [Sillers 2009, Yoo 2017, Kim 2021]
Natural substrates and products in Clostridium acetobutylicum: butanoyl-CoA + phosphate <=> CoA + butanoyl phosphate [Kim 2021]
Substrates and products in Clostridium acetobutylicum: acetyl-CoA + phosphate -> acetylphosphate + CoA (1.3% of butanoylphosphate formation) [Wiesenborn 1989]; butanoyl-CoA + phosphate -> butanoylphosphate + CoA [Wiesenborn 1989, Cary 1988, Walter 1994]; isobutanoyl-CoA + phosphate -> isobutanoylphosphate + CoA (30% of butanoylphosphate formation) [Wiesenborn 1989]; isopentanoyl-CoA + phosphate -> isopentanoylphosphate + CoA (95% of butanoylphosphate formation) [Wiesenborn 1989]; n-pentanoyl-CoA + phosphate -> n-pentanoylphosphate + CoA (78% of butanoylphosphate formation) [Wiesenborn 1989]; n-propionyl-CoA + phosphate -> n-propionylphosphate + CoA (23% of butanoylphosphate formation) [Wiesenborn 1989]; 3-hydroxybutanoyl-CoA + phosphate <=> 3-hydroxybutanoylphosphate + CoA [Liu 2000]; 4-hydroxybutanoyl-CoA + phosphate <=> 4-hydroxybutanoylphosphate + CoA [Liu 2000]; 4-hydroxypentanoyl-CoA + phosphate <=> 4-hydroxypentanoylphosphate + CoA [Liu 2000]; butanoyl-CoA + phosphate <=> butanoylphosphate + CoA [Liu 2000]
Inhibitors (-) in Clostridium acetobutylicum: ADP [Wiesenborn 1989]; AMP [Wiesenborn 1989]; ATP [Wiesenborn 1989]; NADP+ [Wiesenborn 1989]; NADPH [Wiesenborn 1989]
KM in Clostridium acetobutylicum: 0.077 mM for CoA [Wiesenborn 1989]; 0.11 mM for butanoyl-CoA [Wiesenborn 1989]; 0.14 mM for phosphate [Wiesenborn 1989]; 0.26 mM for Butanoylphosphate [Wiesenborn 1989]
Specific activity in Clostridium acetobutylicum: 1380 µmol/min/mg [Wiesenborn 1989]; study on gene dosage effects [Walter 1994]
Function in Clostridium acetobutylicum: physiological function The product pattern of a gene disruption mutant is altered to high ethanol, i.e. 12.1 g/l, and high butanol, i.e. 8.0 g/l, titers in fermentations with pH regulated above 5.0. Glucose fed-batch cultivation elevates the ethanol concentration to 32.4 g/l, yielding a more than fourfold increased alcohol to acetone ratio as compared to the wildtype. The mutant is still capable to take up butanoate when externally added during the late exponential growth phase. Findings suggest that alternative pathways of butanoate re-assimilation exist in Clostridium acetobutylicum Clostridium acetobutylicum [Lehmann 2012]; physiological function (a butanoate kinase mutant is not viable if the ptb gene is not also inactivated. In a butanoate kinase/phosphate butanoyltransferase double mutant under acidogenic conditions, the primary metabolite is butanol and 2-hydroxyvalerate is produced. Under solventogenesis, 58% increased butanol production is obtained compared to the control, and 0.3 g/g butanol formation is reached. Under alcohologenesis, the major product is lactate. AdhE2, which encodes an aldehyde/alcohol dehydrogenase, is highly expressed in all metabolic states in the mutant) [Yoo 2017]; physiological function (the enzyme is involved in butyrate biosynthesis) [Kim 2021]
Variants in Clostridium acetobutylicum: the phosphotransbutyrylase promoter is used to produce butanol from butyryl-CoA with alcohol/aldehyde dehydrogenase [Sillers 2009]
Subunits in Clostridium acetobutylicum: octamer (8 * 31000, SDS-PAGE) [Wiesenborn 1989]; x * 31000, SDS-PAGE [Cary 1988]; octamer (8 * 32000, SDS-PAGE, tetramerization of four dimers) [Kim 2021]
Molecular weight in Clostridium acetobutylicum: 31000 Da (8 * 31000, SDS-PAGE) [Wiesenborn 1989]; 264000 Da (gel filtration) [Wiesenborn 1989]; 31000 Da (x * 31000, SDS-PAGE) [Cary 1988]; 256000 Da (gel filtration) [Kim 2021]
pH optimum in Clostridium acetobutylicum: 8 (butanoylphosphate formation) [Wiesenborn 1989]; 8.8 (butanoyl-CoA formation) [Wiesenborn 1989]
pH range in Clostridium acetobutylicum: 6.2-9.5 (butanoylphosphate formation, less than 50% of maximal activity above and below) [Wiesenborn 1989]; 6.8-9.5 (butanoyl-CoA formation, less than 50% of maximal activity above and below) [Wiesenborn 1989]
Crystal structure in Clostridium acetobutylicum: hanging-drop vapor-diffusion method at 20°C. Crystal structure at 2.9 A resolution [Kim 2021]
Cloning in Clostridium acetobutylicum: expression in Escherichia coli BL21(DE3) [Kim 2021]
Purification in Clostridium acetobutylicum: recombinant enzyme [Liu 2000]
Application in Clostridium acetobutylicum: biotechnology (use of enzyme for in vitro biosynthesis of poly(hydroxyalkanoic acid)) [Liu 2000]; synthesis (the phosphotransbutyrylase promoter is used to produce butanol from butyryl-CoA with alcohol/aldehyde dehydrogenase) [Sillers 2009]
Names used in Clostridium acetobutylicum: phophotransbutyrylase [Sillers 2009]; PTB [Sillers 2009, Yoo 2017]; CaPTB [Kim 2021]; phosphotransbutyrylase [Kim 2021]

Protein in Clostridium beijerinckii: identical with Clostridium butylicum NRRL B593 [Thompson 1990]
Natural substrates and products in Clostridium beijerinckii: butanoyl-CoA + phosphate -> butanoylphosphate + CoA (role in energy metabolism in butyric acid bacteria) [Thompson 1990]
Substrates and products in Clostridium beijerinckii: acetoacetyl-CoA + phosphate <=> acetoacetylphosphate + CoA [Thompson 1990]; acetyl-CoA + phosphate -> acetylphosphate + CoA [Thompson 1990]; butanoyl-CoA + phosphate -> butanoylphosphate + CoA [Thompson 1990]
KM in Clostridium beijerinckii: 0.04 mM for butanoyl-CoA [Thompson 1990]; 1.1 mM for acetoacetyl-CoA [Thompson 1990]; 3.33 mM for acetyl-CoA [Thompson 1990]; 6.5 mM for phosphate (cosubstrate butyryl-CoA) [Thompson 1990]; 12.9 mM for phosphate (cosubstrate acetoacetyl-CoA) [Thompson 1990]
Subunits in Clostridium beijerinckii: x * 33000, SDS-PAGE [Thompson 1990]
Molecular weight in Clostridium beijerinckii: 33000 Da (x * 33000, SDS-PAGE) [Thompson 1990]; 205000 Da (gel filtration) [Thompson 1990]
pH optimum in Clostridium beijerinckii: 7.5 [Thompson 1990]
pH range in Clostridium beijerinckii: 6.5-8 (butanoylphosphate formation, 50% of maximal activity at pH 6.5, 80% of maximal activity at pH 8.0) [Thompson 1990]
Storage in Clostridium beijerinckii: -20°C, less purified preparation, 50% v/v glycerol, 50% loss of activity in 5 d [Thompson 1990]; liquid N2, purified preparation, 50 mM sodium phosphate buffer, pH 7.0, various NaCl concentrations, 92-100% loss of activity [Thompson 1990]

Protein in Priestia megaterium: ptb (Q9F4C1) [Vazquez 2001]; studied in [Vazquez 2003]
Natural substrates and products in Priestia megaterium: butanoyl-CoA + phosphate -> butanoylphosphate + CoA (association between poly(3-hydroxybutyrate) accumulation and phosphotransbutyrylase expression) [Vazquez 2003]
Substrates and products in Priestia megaterium: 2-methyl-propionyl-CoA + phosphate -> 2-methylpropionylphosphate + CoA [Vazquez 2001]; butanoyl-CoA + phosphate -> butanoylphosphate + CoA [Vazquez 2001]
Source tissue in Priestia megaterium: cell culture (activity is maximal in the late exponential growth phase. The branched amino acids isoleucine and valine activate Ptb expression. ActBm, a sigma54 regulator from Bacillus megaterium whose gene is situated upstream from the ptb gene, activates its expression) [Vazquez 2001]
Cloning in Priestia megaterium: expression in Escherichia coli [Vazquez 2001]
Names used in Priestia megaterium: phosphotransbutyrylase [Vazquez 2001, Vazquez 2003]

Protein in Listeria monocytogenes 10403S: studied in [Sirobhushanam 2017]
Substrates and products in Listeria monocytogenes 10403S: acetyl-CoA + phosphate -> CoA + acetyl phosphate [Sirobhushanam 2017]; acetyl-CoA + phosphate -> acetyl Phosphate + CoA [Sirobhushanam 2017]; enzyme exhibits a broad substrate specificity, a strong preference for branched-chain substrates, a lack of activity with acetyl CoA and hexanoyl CoA, and strict chain length preference (C3-C5). Catalysis involves ternary complex formation [Sirobhushanam 2017]; mechanism is consistent with ternary complex formation rather than a ping-pong mechanism. PtB is active with a large number of substrates and prefers substrates with a carbon chain length of C3-C5 and the presence of an alkyl side chain [Sirobhushanam 2017]; propionyl-CoA + phosphate -> CoA + propionyl phosphate [Sirobhushanam 2017]

Protein in Clostridium beijerinckii VPI 13437: identical with Clostridium butylicum NRRL B593 [Thompson 1990]
Natural substrates and products in Clostridium beijerinckii VPI 13437: butanoyl-CoA + phosphate -> butanoylphosphate + CoA (role in energy metabolism in butyric acid bacteria) [Thompson 1990]
Substrates and products in Clostridium beijerinckii VPI 13437: acetoacetyl-CoA + phosphate <=> acetoacetylphosphate + CoA [Thompson 1990]; acetyl-CoA + phosphate -> acetylphosphate + CoA [Thompson 1990]; butanoyl-CoA + phosphate -> butanoylphosphate + CoA [Thompson 1990]

Protein in Butyrivibrio fibrisolvens: studied in [Miller 1979]
Natural substrates and products in Butyrivibrio fibrisolvens: butanoyl-CoA + phosphate -> butanoylphosphate + CoA (role in metabolism) [Miller 1979]
Substrates and products in Butyrivibrio fibrisolvens: butanoyl-CoA + phosphate -> butanoylphosphate + CoA [Miller 1979]
Specific activity in Butyrivibrio fibrisolvens: 0.7 µmol/min/mg [Miller 1979]

Protein in Dasytricha ruminantium: studied in [Yarlett 1985]
Substrates and products in Dasytricha ruminantium: butanoyl-CoA + phosphate -> butanoylphosphate + CoA [Yarlett 1985]
Localisation in Dasytricha ruminantium: hydrogenosome [Yarlett 1985]

Protein in Clostridium butyricum / Clostridium kluyveri / Clostridium saccharoacetobutylicum / Clostridium sporogenes: studied in [Valentine 1960]
Substrates and products in Clostridium butyricum / Clostridium kluyveri / Clostridium saccharoacetobutylicum / Clostridium sporogenes: butanoyl-CoA + phosphate -> butanoylphosphate + CoA [Valentine 1960]
Metals and ions in Clostridium butyricum / Clostridium kluyveri / Clostridium saccharoacetobutylicum / Clostridium sporogenes: Mn2+ (requirement) [Valentine 1960]

Protein in Clostridium acetobutylicum DSM 792: ptb (P58255) [Yoo 2017, Kim 2021]
Natural substrates and products in Clostridium acetobutylicum DSM 792: butanoyl-CoA + phosphate <=> CoA + butanoyl phosphate [Kim 2021]

References:
[Yarlett 1985] Yarlett, N.; Lloyd, D.; Williams, A.G. Butyrate formation from glucose by the rumen protozoon Dasytricha ruminantium (1985), Biochem. J., 228, 187-192.
[Miller 1979] Miller, T.L.; Jenesel, S.E. Enzymology of butyrate formation by Butyrivibrio fibrisolvens (1979), J. Bacteriol., 138, 99-104.
[Valentine 1960] Valentine, R.C.; Wolfe, R.S. Purification and role of phosphotransbutylase (1960), J. Biol. Chem., 235, 1948-1952.
[Thompson 1990] Thompson, D.K.; Chen, J.C. Purification and properties of an acetoacetyl coenzyme A-reacting phosphotransbutyrylase from Clostridium beijerinckii (Clostridium butylicum) NRRL B593 (1990), Appl. Environ. Microbiol., 56, 607-613.
[Wiesenborn 1989] Wiesenborn, D.P.; Rudolph, F.B.; Papoutsakis, E.T. Phosphotransbutyrylase from Clostridium acetobutylicum ATCC 824 and its role in acidogenesis (1989), Appl. Environ. Microbiol., 55, 317-322.
[Cary 1988] Cary, J.W.; Petersen, D.J.; Papoutsakis, E.T.; Bennett, G.N. Cloning and expression of Clostridium acetobutylicum phosphotransbutyrylase and butyrate kinase genes in Escherichia coli (1988), J. Bacteriol., 170, 4613-4618.
[Walter 1994] Walter, K.A.; Mermelstein, L.D.; Papoutsakis, E.T. Studies of recombinant Clostridium acetobutylicum with increased dosages of butyrate formation genes (1994), Ann. N. Y. Acad. Sci., 721, 69-72.
[Liu 2000] Liu, S.J.; Steinbuchel, A. Exploitation of butyrate kinase and phosphotransbutyrylase from Clostridium acetobutylicum for the in vitro biosynthesis of poly(hydroxyalkanoic acid) (2000), Appl. Microbiol. Biotechnol., 53, 545-552.
[Vazquez 2001] Vazquez, G.J.; Pettinari, M.J.; Mendez, B.S. Phosphotransbutyrylase expression in Bacillus megaterium (2001), Curr. Microbiol., 42, 345-349.
[Oultram 1993] Oultram, J.D.; Burr, I.D.; Elmore, M.J.; Minton, N.P. Cloning and sequence analysis of the genes encoding phosphotransbutyrylase and butyrate kinase from Clostridium acetobutylicum NCIMB 8052 (1993), Gene, 131, 107-112.
[Vazquez 2003] Vazquez, G.J.; Pettinari, M.J.; Mendez, B.S. Evidence of an association between poly(3-hydroxybutyrate) accumulation and phosphotransbutyrylase expression in Bacillus megaterium (2003), Int. Microbiol., 6, 127-129.
[Sillers 2009] Sillers, R.; Al-Hinai, M.A.; Papoutsakis, E.T. Aldehyde-alcohol dehydrogenase and/or thiolase overexpression coupled with CoA transferase downregulation lead to higher alcohol titers and selectivity in Clostridium acetobutylicum fermentations (2009), Biotechnol. Bioeng., 102, 38-49.
[Lehmann 2012] Lehmann, D.; Radomski, N.; Luetke-Eversloh, T. New insights into the butyric acid metabolism of Clostridium acetobutylicum (2012), Appl. Microbiol. Biotechnol., 96, 1325-1339.
[Sirobhushanam 2017] Sirobhushanam, S.; Galva, C.; Saunders, L.P.; Sen, S.; Jayaswal, R.; Wilkinson, B.J.; Gatto, C. Utilization of multiple substrates by butyrate kinase from Listeria monocytogenes (2017), Biochim. Biophys. Acta, 1862, 283-290 .
[Yoo 2017] Yoo, M.; Croux, C.; Meynial-Salles, I.; Soucaille, P. Metabolic flexibility of a butyrate pathway mutant of Clostridium acetobutylicum (2017), Metab. Eng., 40, 138-147 .
[Kim 2021] Kim, S.; Kim, K.J. Crystal structure and molecular mechanism of phosphotransbutyrylase from Clostridium acetobutylicum (2021), J. Microbiol. Biotechnol., 31, 1393-1400.